Curated chemical-gene interactions, Comparative Toxicogenomics Database
Organism: Salmo salar

Effects on cell and tissue processes:
- [Dichlorodiphenyl Dichloroethylene affects xenobiotic metabolic process] which results in increased abundance of the compound, in Hepatocytes, Cells, Cultured (PMID 29148584)

Compound: hippuric acid (MeSH C030514)
